RHEA:41644: 2-hydroxy-7-methoxy-5-methyl-1-naphthoate--CoA ligase

Enzyme classification: EC 6.2.1.43, 2-hydroxy-7-methoxy-5-methyl-1-naphthoate--CoA ligase
Equation: 2-hydroxy-7-methoxy-5-methyl-1-naphthoate + ATP + CoA = 2-hydroxy-7-methoxy-5-methyl-1-naphthoyl-CoA + AMP + diphosphate
Left side:
- 2-hydroxy-7-methoxy-5-methyl-1-naphthoate: CHEBI:78282; formula C13H11O4, charge -1; SMILES COc1cc(C)c2ccc(O)c(C(=O)[O-])c2c1
- ATP [ATP(4−)]: CHEBI:30616; formula C10H12N5O13P3, charge -4; SMILES Nc1ncnc2c1ncn2[C@@H]1O[C@H](COP(=O)([O-])OP(=O)([O-])OP(=O)([O-])[O-])[C@@H](O)[C@H]1O
- CoA [coenzyme A(4−)]: CHEBI:57287; formula C21H32N7O16P3S, charge -4; SMILES CC(C)(COP(=O)([O-])OP(=O)([O-])OC[C@H]1O[C@@H](n2cnc3c(N)ncnc32)[C@H](O)[C@@H]1OP(=O)([O-])[O-])[C@@H](O)C(=O)NCCC(=O)NCCS
Right side:
- 2-hydroxy-7-methoxy-5-methyl-1-naphthoyl-CoA [2-hydroxy-7-methoxy-5-methyl-1-naphthoyl-CoA(4−)]: CHEBI:78376; formula C34H42N7O19P3S, charge -4; SMILES COc1cc(C)c2ccc(O)c(C(=O)SCCNC(=O)CCNC(=O)[C@H](O)C(C)(C)COP(=O)([O-])OP(=O)([O-])OC[C@H]3O[C@@H](n4cnc5c(N)ncnc54)[C@H](O)[C@@H]3OP(=O)([O-])[O-])c2c1
- AMP [adenosine 5'-monophosphate(2−)]: CHEBI:456215; formula C10H12N5O7P, charge -2; SMILES Nc1ncnc2c1ncn2[C@@H]1O[C@H](COP(=O)([O-])[O-])[C@@H](O)[C@H]1O
- diphosphate [diphosphate(3−)]: CHEBI:33019; formula HO7P2, charge -3; SMILES O=P([O-])([O-])OP(=O)([O-])O
Reaction SMILES (left to right): COC1=CC(C)=C2C=CC(O)=C(C(=O)[O-])C2=C1.NC1=NC=NC2=C1N=CN2[C@@H]1O[C@H](COP(=O)([O-])OP(=O)([O-])OP(=O)([O-])[O-])[C@@H](O)[C@H]1O.CC(C)(COP(=O)([O-])OP(=O)([O-])OC[C@H]1O[C@@H](N2C=NC3=C2N=CN=C3N)[C@H](O)[C@@H]1OP(=O)([O-])[O-])[C@@H](O)C(=O)NCCC(=O)NCCS>>COC1=CC2=C(C(=O)SCCNC(=O)CCNC(=O)[C@H](O)C(C)(C)COP(=O)([O-])OP(=O)([O-])OC[C@H]3O[C@@H](N4C=NC5=C4N=CN=C5N)[C@H](O)[C@@H]3OP(=O)([O-])[O-])C(O)=CC=C2C(C)=C1.NC1=NC=NC2=C1N=CN2[C@@H]1O[C@H](COP(=O)([O-])[O-])[C@@H](O)[C@H]1O.O=P([O-])([O-])OP(=O)([O-])O
Status: approved, chemically balanced.
Cross-references: MetaCyc RXN-15307; KEGG R10771
Specific form of: a carboxylate + ATP + CoA = an acyl-CoA + AMP + diphosphate (RHEA:24336)

Enzymes curated in Swiss-Prot (1 proteins, 1 organisms):
- Streptomyces carzinostaticus: ncsB2, 2-hydroxy-7-methoxy-5-methyl-1-naphthoate--CoA ligase (Q84HC5; experimental; PMID:17539640)

Literature: PMID:17539640
